# Metaraminol Drug Metabolism Action Pathway (SMP0143058, PW144726)

Organism: Homo sapiens
Category: Metabolite Pathway / Drug Action

## Compounds and other labels in the diagram
Metaraminol